Type: protein
Organism: Homo sapiens

Curated causal relations that act on it:
- DTL (Denticleless protein homolog) destabilizes [this protein] by binding.
  Evidence (PMID 27906959; Homo sapiens, HeLa cell): Here, we identify human [this protein] as a new genome surveillance factor regulated by PCNA interaction. The cleaved [this protein] products need to be degraded by the CRL4CDT2 ubiquitin E3 ligase in a cell cycle- and DNA damage-dependent manner, and failure to degrade [this protein] impairs S phase progression and cellular survival.
- Cullin4-RBX1-DDB1 (complex: RBX1, CUL4A, DDB1, CRBN) destabilizes [this protein] by polyubiquitination.
  Evidence (PMID 27906959; Homo sapiens, HeLa cell): Here, we identify human [this protein] as a new genome surveillance factor regulated by PCNA interaction. The cleaved [this protein] products need to be degraded by the CRL4CDT2 ubiquitin E3 ligase in a cell cycle- and DNA damage-dependent manner, and failure to degrade [this protein] impairs S phase progression and cellular survival.

Regulated entity: SDE2
Identifier: Q6IQ49
Protein name: Splicing regulator SDE2